One subsystem of STM_v1_0, a genome-scale metabolic model of Salmonella enterica subsp. enterica serovar Typhimurium str. LT2: 14 reactions and 22 genes.

reaction | equation | compartment | EC | gene rule | PMID
Alanyl aminopeptidase (cys-gly) | Cys Gly + H2O => L-Cysteine + Glycine | cytosol | 3.4.11.2, 3.4.13.18, 3.4.11.23, 3.4.11.1, 3.4.13.- | pepN or pepD or pepA or pepB | -
Cysteine Desulfhydrase | L-Cysteine + H2O => Hydrogen sulfide + Ammonium + Pyruvate | cytosol | 4.4.1.28, 4.4.1.8, 4.4.1.1 | metC | -
Cysteine synthase | O-Acetyl-L-serine + Hydrogen sulfide => Acetate + L-Cysteine + H+ | cytosol | 2.5.1.47, 2.5.1.65 | cysK or cysM | -
Cysteine Desulfhydrase | L-Cysteine + H2O => Hydrogen sulfide + Ammonium + Pyruvate | cytosol | 4.4.1.28, 4.4.1.8, 4.4.1.1 | - | -
L-cysteine sulfinic acid desulfurase | 3-Sulfino-L-alanine + 2 H+ => L-Alanine + Sulfur dioxide | cytosol | 4.1.1.12, 4.4.1.1 | csdA | -
3-mercaptopyruvate sulfurtransferase | Hydrogen cyanide + Mercaptopyruvate => H+ + Pyruvate + Thiocyanate | cytosol | 2.8.1.2 | sseA | -
Serine O-acetyltransferase | Acetyl-CoA + L-Serine <=> O-Acetyl-L-serine + CoA | cytosol | 2.3.1.30 | cysE | -
Sulfate adenyltransferase | ATP + GTP + H2O + Sulfate => Adenosine 5'-phosphosulfate + GDP + Phosphate + Diphosphate | cytosol | 2.7.7.4 | cysN and cysD | -
Adenylyl-sulfate kinase | Adenosine 5'-phosphosulfate + ATP => ADP + H+ + 3'-Phosphoadenylyl sulfate | cytosol | 2.7.1.25 | cysC | -
Phosphoadenylyl-sulfate reductase (thioredoxin) | 3'-Phosphoadenylyl sulfate + Reduced thioredoxin => 2 H+ + Adenosine 3',5'-bisphosphate + Sulfite + Oxidized thioredoxin | cytosol | 1.8.4.8 | (cysH and trxC) or (cysH and trxA) | -
3',5'-bisphosphate nucleotidase | H2O + Adenosine 3',5'-bisphosphate => AMP + Phosphate | cytosol | 3.1.3.7, 3.1.3.97 | - | -
Sulfite reductase (NADPH2) | 5 H+ + 3 NADPH + Sulfite => 3 H2O + Hydrogen sulfide + 3 NADP+ | cytosol | 1.8.1.2 | cysI and cysJ | -
Phosphoadenylyl-sulfate reductase (glutaredoxin) | Glutaredoxin (reduced) + 3'-Phosphoadenylyl sulfate => Glutaredoxin (oxidized) + 2 H+ + Adenosine 3',5'-bisphosphate + Sulfite | cytosol | 1.8.4.8 | (cysH and grxA) or (cysH and grxB) or (cysH and ydhD) or (cysH and grxC) | -
S-sulfo-L-cysteine sulfite lyase | 2 Reduced glutathione + S-Sulfo-L-cysteine => L-Cysteine + Oxidized glutathione + H+ + Sulfite | cytosol | - | - | -

Genes: cysC, pepN, pepD, pepA, pepB, metC, cysK, cysM, csdA, sseA, cysH, trxC, trxA, grxA, grxB, ydhD, grxC, cysE, cysN, cysD, cysI, cysJ

Subsystem: Cysteine Metabolism